# D-glycero-alpha-D-manno-heptose 1-phosphate guanylyltransferase
EC 2.7.7.71
Class: Transferases > Transferring phosphorus-containing groups > Nucleotidyltransferases
Systematic name: GTP:D-glycero-alpha-D-manno-heptose 1-phosphate guanylyltransferase
Also called: hddC (gene name); gmhD (gene name)

Reaction
- D-glycero-alpha-D-manno-heptose 1-phosphate + GTP = GDP-D-glycero-alpha-D-manno-heptose + diphosphate

Reactions in KEGG
- D-glycero-alpha-D-manno-Heptose 1-phosphate + GTP <=> GDP-D-glycero-alpha-D-manno-heptose + Diphosphate (R09772)

Substrates
- D-glycero-alpha-D-manno-heptose 1-phosphate; GTP

Products
- GDP-D-glycero-alpha-D-manno-heptose; diphosphate

Pathways
- O-Antigen nucleotide sugar biosynthesis (map00541)
- Metabolic pathways (map01100)

Comment
- The enzyme is involved in biosynthesis of GDP-D-glycero-alpha-D-manno-heptose, which is required for assembly of S-layer glycoprotein in some Gram-positive bacteria.

Orthologs
- D-glycero-alpha-D-manno-heptose 1-phosphate guanylyltransferase (hddC, K15669)

History
- EC 2.7.7.71 created 2010

References
- Kneidinger B et al. Biosynthesis of nucleotide-activated D-glycero-D-manno-heptose. J Biol Chem 276:20935-44 (2001) PMID:11279237
